Tamsulosin
Bos taurus, Comparative Toxicogenomics Database, MeSH D000077409

Tamsulosin binds to protein:
- ADRA1A (PMID 9294627)
